cyfluthrin
Xenopus laevis, Comparative Toxicogenomics Database, MeSH C052570

Interactions in context:
- cyfluthrin inhibits the reaction [[6-fluorotestosterone co-treated with Norgestrel] binds to and results in increased activity of AR.L protein] (PMID 33049310)
- cyfluthrin binds to and results in increased activity of ESR1.L protein (PMID 33049310)
- cyfluthrin binds to and results in increased activity of ESR2.L protein (PMID 33049310)
- cyfluthrin binds to and results in increased activity of THRA.L protein (PMID 33049310)
